Mrpl16 (MGI:MGI:2137219)
GO-CAM causal activity model. Organism: Mus musculus.

Annotated activities:
- Mrpl16 acts causally upstream of or within translation [sequence orthology: GO_REF:0000008]
- Mrpl16 has structural constituent of ribosome [sequence orthology: GO_REF:0000008]
Other statements:
- Mrpl16 (located in mitochondrion) [high throughput direct assay: PMID 18614015]
- Mrpl16 (part of mitochondrial large ribosomal subunit) [sequence orthology: GO_REF:0000008]